Left side:
- O-propanoyl-(R)-carnitine [O-propanoyl-L-carnitine] (outside): CHEBI:53210; formula C10H19NO4, charge 0; SMILES CCC(=O)O[C@H](CC(=O)[O-])C[N+](C)(C)C
- chloride (outside): CHEBI:17996; formula Cl, charge -1; SMILES [Cl-]
- 2 x Na(+) [sodium(1+)] (outside): CHEBI:29101; formula Na, charge 1; SMILES [Na+]
Right side:
- O-propanoyl-(R)-carnitine [O-propanoyl-L-carnitine] (inside): CHEBI:53210; formula C10H19NO4, charge 0; SMILES CCC(=O)O[C@H](CC(=O)[O-])C[N+](C)(C)C
- chloride (inside): CHEBI:17996; formula Cl, charge -1; SMILES [Cl-]
- 2 x Na(+) [sodium(1+)] (inside): CHEBI:29101; formula Na, charge 1; SMILES [Na+]
Reaction SMILES (left to right): CCC(=O)O[C@H](CC(=O)[O-])C[N+](C)(C)C.[Cl-].[Na+].[Na+]>>CCC(=O)O[C@H](CC(=O)[O-])C[N+](C)(C)C.[Cl-].[Na+].[Na+]
Status: approved, transport across a membrane, chemically balanced.

Enzymes curated in Swiss-Prot (2 proteins, 2 organisms):
- Mus musculus (Mouse): Slc6a14, Sodium- and chloride-dependent neutral and basic amino acid transporter B(0+) (Q9JMA9; experimental; PMID:11306651)
- Homo sapiens (Human): SLC6A14, Sodium- and chloride-dependent neutral and basic amino acid transporter B(0+) (Q9UN76; by similarity)

Literature: PMID:11306651

These participants make up RHEA:71295: O-propanoyl-(R)-carnitine(out) + chloride(out) + 2 Na(+)(out) = O-propanoyl-(R)-carnitine(in) + chloride(in) + 2 Na(+)(in)
